1-(2-aminophenyl)decane-1,3-dione (cpd34832) in ModelSEED biochemistry

formula C16H23NO2, charge 0, mass 261.363; SMILES CCCCCCCC(=O)CC(=O)c1ccccc1N; InChIKey ZJDQJGJPYGJSGW-UHFFFAOYSA-N

MetaCyc CPD-19115; ChEBI 133039

Formed in:
- H+ + (2-aminobenzoyl)acetate + Octanoylated-PqsC <=> CO2 + L-Cysteine-Desulfurases + 1-(2-aminophenyl)decane-1,3-dione (rxn43406)
- H+ + (2-aminobenzoyl)acetate + S-octanoyl-L-cysteinyl-[PqsC protein] <=> CO2 + 1-(2-aminophenyl)decane-1,3-dione + L-cysteinyl-[PqsC protein] (rxn52951)
Consumed in:
- 1-(2-aminophenyl)decane-1,3-dione => H2O + 2-heptyl-4(1H)-quinolone (rxn46877)